Text mining of the figure suggests these Homo sapiens genes: EBF1, SLC31A1, ETF1, ERF, EBF2

Caption: Ethylene signaling and salt stress response. Black arrows and lines indicate active receptor signaling, which leads to temporary sensitive response under salt stress through suppression of AtNAC2 and activation of AtERF4. Red arrows and lines indicate active ethylene signaling, which inhibits receptor signaling and leads to tolerant response under salt stress. Green lines and bars indicate the pathway regulating the EIN3 stability. Blue arrows and lines indicate new pathway bypassing EIN2 and regulating ethylene response and salt stress response.
Paper: Ethylene signaling regulates salt stress response. Yang-Rong Cao, et al. Plant Signal Behav. 2008 Oct;3(10):761-763. PMC2634369, F1
Pathway figure: Ethylene signaling and salt stress response
